Caption: Melanin biosynthetic pathway in plant pathogenic fungi and melanin biosynthesis inhibitors. MBI: melanin biosynthesis dehydratase inhibitor. The targets of MBI were MBI-P (polyketide biosynthesis), MBP-R (THN reductase), and MBP-D (scytalone dehydratase)
Paper: Chemical biology research in RIKEN NPDepo aimed at agricultural applications. Hiroyuki OSADA, et al. Proc Jpn Acad Ser B Phys Biol Sci. 2025 Jan 10;101(1). PMC11808203, F20
Pathway figure: Melanin biosynthetic pathway in plant pathogenic fungi and melanin biosynthesis inhibitors
